PARN: innate immunity interactions
Curated in InnateDB. Organism: Homo sapiens.

PARN interacts with KHSRP (physical association). anti tag coimmunoprecipitation, kidney cell line, PMID 17177604; affinity chromatography technology, PMID 15175153